MNXR173687: CTP:tRNA cytidylyltransferase

Reaction: CTP + tRNA precursor = diphosphate + tRNA with a 3' cytidine
Not balanced or not checked.
EC numbers: 2.7.7.72 (CCA tRNA nucleotidyltransferase)

The same reaction in each source database:
- ModelSEED rxn16220 (CTP:tRNA cytidylyltransferase; R09383): CTP + tRNA precursor = PPi + tRNA with a 3' cytidine
